Riboflavin biosynthesis in Xylella fastidiosa (strain Temecula1 / ATCC 700964)

Class: Cofactor biosynthesis

Sub-pathway: 5-amino-6-(D-ribitylamino)uracil from GTP
Step 1 of 4: GTP cyclohydrolase-2, gene ribA (PD_0817), UniProt Q87D69, EC 3.5.4.25
  GTP + 4 H2O = 2,5-diamino-6-hydroxy-4-(5-phosphoribosylamino)-pyrimidine + formate + 2 phosphate + 3 H(+) [RHEA:23704]
  Cofactors: Zn(2+)
  Function: Catalyzes the conversion of GTP to 2,5-diamino-6-ribosylamino-4(3H)-pyrimidinone 5'-phosphate (DARP), formate and pyrophosphate.

Sub-pathway: riboflavin from 2-hydroxy-3-oxobutyl phosphate and 5-amino-6-(D-ribitylamino)uracil
Step 1 of 2: 6,7-dimethyl-8-ribityllumazine synthase, gene ribH (PD_1744), UniProt Q87AS7, EC 2.5.1.78
  (2S)-2-hydroxy-3-oxobutyl phosphate + 5-amino-6-(D-ribitylamino)uracil = 6,7-dimethyl-8-(1-D-ribityl)lumazine + phosphate + 2 H2O + H(+) [RHEA:26152]
  Evidence for the pathway: by sequence model
